Caption: Methionine chain elongation and leucine biosynthesis. The upper panel shows the methionine chain elongation pathway. Compound names except for methionine derivatives indicate the names when n equals 2. KMTB, 2-keto-4-methylthiobutyrate. The middle panel shows the Arabidopsis homologs of bacterial leucine biosynthetic genes. The genes shown in red letters are involved or predicted to be involved in methionine chain elongation. The lower panel shows the leucine biosynthetic pathway. KIV, 2-ketoisovalerate; KIC, 2-ketoisocaproate.
Paper: Omics-Based Approaches to Methionine Side Chain Elongation in Arabidopsis: Characterization of the Genes Encoding Methylthioalkylmalate Isomerase and Methylthioalkylmalate Dehydrogenase. Yuji Sawada, et al. Plant Cell Physiol. 2009 Jul;50(7):1181-1190. PMC2709551, F1
Pathway figure: Methionine chain elongation and leucine biosynthesis
